Wnt signaling pathway
Alveolar type 2 progenitor cells for lung injury repair. Ayobami Matthew Olajuyin, et al. Cell Death Discov. 2019;5:63. PMC6368612, F4

Possible Homo sapiens genes, matched automatically to the figure's text: WNT1, CTNNB1, GSK3B, APC, CDH1
Possible Mus musculus genes, matched automatically to the figure's text: Wnt1, Ctnnb1, Gsk3b, Apc, Cdh1
